Relations of Homo sapiens CDIPTOSP in Comparative Toxicogenomics Database, through Pathway Commons

CDIPTOSP is affected by Lactic Acid [PMID 30851411]; S-(1,2-dichlorovinyl)-L-cysteine [PMID 35811015]; methylmercury chloride [PMID 28001369]; propanal [PMID 26079696]; valproic acid [PMID 29154799].